EC 5.1.3.33: 2-epi-5-epi-valiolone epimerase

Class: Isomerases (EC 5.-.-.-) > Racemases and epimerases (EC 5.1.-.-) > Acting on carbohydrates and derivatives (EC 5.1.3.-)
Reaction catalysed:
- 2-epi-5-epi-valiolone = 5-epi-valiolone
Rhea reactions: 2-epi-5-epi-valiolone = 5-epi-valiolone (RHEA:45564)
Comments:
- The enzyme, characterized from the bacterium Actinomyces sp.
- Lu 9419, is involved in the biosynthesis of the antitumor agent cetoniacytone A.
Cofactors recorded on its proteins: a divalent metal cation (1)
Pathways recorded on its proteins:
- Antibiotic biosynthesis (1)

Swiss-Prot proteins (1 in 1 organisms):
- Actinomyces sp: cetB (A1YPR3)
